B cell-T cell interplay in immune regulation: A focus on follicular regulatory T and regulatory B cell functions
B cell-T cell interplay in immune regulation: A focus on follicular regulatory T and regulatory B cell functions. Diaoyi Tan, et al. Front Cell Dev Biol. 2022;10:991840. PMC9537379, F3

Molecular mechanisms involved in the modulation of follicular regulatory T cells. Tfr cells monitor B cells both through cell: cell contact and cytokines. Tfr cells can alter vital signal pathway in B cells, such as mTOR and Myc pathways, and trigger epigenetic modification. CTLA-4 mediates the suppressive function of Tfr cells without altering the expression of B7-1 or B7-2. Besides, Tfr cells may regulate GC B cells in a TGF-β-dependent way. On the contrary, PD-1 can inhibit the repressive function of Tfr cells. PD-1 reduction in Tfr cells triggers a strong TCR signal, leading to a substantial stop signal which prolongs the communication of B cell with Tfr cells. IL-10 form Tfr cells exerts positive functions on the GC response. IL-10 can promote the production and nuclear translocation of FOXO1. Elevated FOXO1 activate the transcription of multiple genes. cytotoxic Tfh cells secrete abundant granzyme B, which could demolish GC B cells. Tfr cells are capable of suppressing cytotoxic Tfh cells and sustaining the homeostasis of the GC response. Neuritin from Tfr cells is absorbed by B cells and then triggers phosphorylation of proteins like lRS1 and 4E-BP1, augments the expression of Bcl-6 and downregulates the expression of Blimp-1 on GC B cells to suppress the maturation of GC B cells, prevent the formation of self-reactive B cells and prevent class switch recombination (CSR) to IgE.

Candidate Homo sapiens genes, from OCR of the figure and alias matching: CD28, GRAP, CD80, CD86, AICDA, POU2AF1, IRS1, GC
